mitochondrial small ribosomal subunit assembly (Human)
GO-CAM causal activity model. Organism: Homo sapiens.
Gene products: ERAL1, MCAT, METTL15, METTL17, MTIF3, NOA1, NSUN4, RBFA, RCC1L, TFB1M, URS000044DFF6_9606

Activities:
1. RNA folding chaperone, enabled by ERAL1 [direct assay: PMID 36482135]
   input: URS000044DFF6_9606 [PMID 36482135]
   occurs in: mitochondrial matrix [PMID 20604745]
   part of: ribosomal small subunit assembly [PMID 20604745]
   is constitutively upstream of step 5 (RBFA ribosomal small subunit binding) [author statement supported by traceable reference: PMID 38042949]; step 3 (MCAT RNA folding chaperone) [author statement supported by traceable reference: PMID 38042949]

2. RNA folding chaperone, enabled by NOA1 [direct assay: PMID 36482135]
   occurs in: mitochondrial matrix [PMID 36482135]
   part of: mitochondrial small ribosomal subunit assembly [PMID 36482135]
   is constitutively upstream of step 3 (MCAT RNA folding chaperone) [author statement supported by traceable reference: PMID 38042949]

3. RNA folding chaperone, enabled by MCAT [direct assay: PMID 36482135]
   input: URS000044DFF6_9606 [PMID 36482135]
   occurs in: mitochondrial matrix [PMID 36482135]
   part of: mitochondrial small ribosomal subunit assembly [PMID 36482135]

4. mitochondrial ribosome binding, enabled by METTL17 [evidence: GO_REF:0000107]
   occurs in: mitochondrial matrix [PMID 36482135]
   part of: mitochondrial small ribosomal subunit assembly [PMID 36482135]
   is constitutively upstream of step 5 (RBFA ribosomal small subunit binding) [author statement supported by traceable reference: PMID  38042949]

5. ribosomal small subunit binding, enabled by RBFA [direct assay: PMID 28512204]
   occurs in: mitochondrial matrix [PMID 28512204]
   part of: mitochondrial small ribosomal subunit assembly [PMID 35676484]
   directly positively regulates (+) step 6 (TFB1M rRNA (adenine-N6,N6-)-dimethyltransferase activity) [author statement supported by traceable reference: PMID 38042949]
   is constitutively upstream of step 9 (MTIF3 ribosomal small subunit binding) [author statement supported by traceable reference: PMID 38042949]

6. rRNA (adenine-N6,N6-)-dimethyltransferase activity, enabled by TFB1M [direct assay: PMID 31251801]
   input: URS000044DFF6_9606 [PMID 31251801]
   occurs in: mitochondrial matrix [GO_REF:0000033]
   part of: rRNA methylation (part of mitochondrial small ribosomal subunit assembly) [PMID 31251801]
   is causally upstream of, positive effect (+) step 8 (METTL15 rRNA (cytosine-N4-)-methyltransferase activity) [author statement supported by traceable reference: PMID 38042949]; step 7 (NSUN4 rRNA (cytosine-C5-)-methyltransferase activity) [author statement without traceable support: PMID 35676484]

7. rRNA (cytosine-C5-)-methyltransferase activity, enabled by NSUN4 [biological aspect of ancestor: GO_REF:0000033]
   input: URS000044DFF6_9606
   occurs in: mitochondrial matrix [PMID 39019044]
   part of: mitochondrial small ribosomal subunit assembly [GO_REF:0000024]
   is causally upstream of, positive effect (+) step 9 (MTIF3 ribosomal small subunit binding) [sequence similarity: GO_REF:0000024]

8. rRNA (cytosine-N4-)-methyltransferase activity, enabled by METTL15 [direct assay: PMID 31665743]
   input: URS000044DFF6_9606 [PMID 31665743]
   occurs in: mitochondrial matrix [PMID 27974379]
   part of: mitochondrial small ribosomal subunit assembly [PMID 35676484]
   is constitutively upstream of step 9 (MTIF3 ribosomal small subunit binding) [author statement supported by traceable reference: PMID 38042949]

9. ribosomal small subunit binding, enabled by MTIF3 [direct assay: PMID 12095986]
   occurs in: mitochondrion [PMID 12095986]
   part of: mitochondrial translational initiation [GO_REF:0000033]

10. guanyl-nucleotide exchange factor activity, enabled by RCC1L [direct assay: PMID 28746876]
   occurs in: mitochondrial matrix [PMID 27974379]
   part of: mitochondrial small ribosomal subunit assembly [PMID 32735630]